SMC4 (structural maintenance of chromosomes 4)
Signalling relations curated in SPIKE. Organism: Homo sapiens.

Member of: Condensin (complex); Condensin II (complex); Condensin I  (complex)
Upstream: ATR regulates (effect not stated) SMC4 by phosphorylation. QIN [Mu 2007, PMID 17478428]
Interacts with: PHLDA3 (Y2H) [PMID 17145710]; IKBKG (Y2H) [PMID 14743216, 17145710]; NCAPH (IP) [PMID 17268547]; IFT54 (Y2H) [PMID 17145710]; CASP4 (Y2H) [PMID 17145710]; SMYD2 (Y2H) [PMID 17145710]; IKBKE (Y2H) [PMID 17145710]; MCC (Y2H) [PMID 17145710]; NCAPH2 (IP) [PMID 17268547]; ILK (Y2H) [PMID 17145710]; MED19 (Y2H) [PMID 17145710]; SMC2 (Y2H) [PMID 17145710, 17268547]